The TMEM117 (TMEM117) Family (TC 9.B.366)
=========================================

Transporter Classification Database family. Class 9: Incompletely Characterized Transport Systems; subclass 9.B: Putative transport proteins. 6 transport systems.

9.B.366.1.1  TMEM117 of 514 aas AND 8 TMSs. It is involved in the endoplasmic reticulum (ER) stress-induced cell death pathway (Tamaki et al. 2017).
Example: TMEM117 of Homo sapiens
Protein: TMEM117 (Q9H0C3) - Transmembrane protein 117 - Homo sapiens (Human) - 8 TMS - Cell membrane / Multi-pass membrane protein

9.B.366.1.2  Uncharacterized protein of 932 aas and about 15 apparent TMSs with an N-terminal domain of 7 or 8 TMSs corrresponding to TMEM117, a C-terminal domain of 6 TMSs corresponding to a small conductance calcium-activated potassium channel protein, SK3 or KCNN3 (see TC#1.A.1.16.7), and 1 (or possibly 2 or 3 TMSs) between these two domains.
Example: UP of Aphanomyces stellatus
Substrates: potassium(1+)
Protein: KAF0685088.1 - hypothetical protein As57867_022891 - Aphanomyces stellatus - 15 TMS

9.B.366.1.3  Uncharacterized voltage-gated ion channel (VIC) superfamily protein showing 53% identity with 9.B.366.1.2 throughout its length, with a TMEM117 domain in the N-terminus, and VIC superfamily domain in the C-terminus, and a middle domain with at least 1 TMS.
Example: Two domain protein of Thraustotheca clavata
Protein: OQS06081.1 - Voltage-gated Ion Channel (VIC) Superfamily - Thraustotheca clavata - 15 TMS

9.B.366.1.4  Uncharacterized TMEM117 protein of 848 aas and 8 TMSs.
Example: UP of Aureococcus anophagefferens
Protein: XP_009037522.1 - hypothetical protein AURANDRAFT_64595 - Aureococcus anophagefferens - 8 TMS

9.B.366.1.5  Uncharacterized protein of 1138 aas and 9 TMSs; TMSs 4 - 9 are homologous to TC# 9.B.366.1.1
Example: UP of Trypanosoma theileri
Protein: XP_028885247.1 - uncharacterized protein TM35_000061860 - Trypanosoma theileri - 9 TMS

9.B.366.1.6  Uncharacterized protein of 1267 aas and 9 - 11 TMSs. There are 3 - 5 TMSs in the major portion of the protein followed by a 6 TMS TMEM117 domain at the C-terminus of the protein.
Example: UP of Symbiodinium microadriaticum
Protein: OLP91653.1 - hypothetical protein AK812_SmicGene26610 - Symbiodinium microadriaticum - 8 TMS